# Dioncopeltine A
KEGG compound C12339
Also called: Triphyopeltine

Properties:
- Formula: C23H25NO4
- Exact mass: 379.1784
- Mol weight: 379.45

Classification:
- Phytochemical compounds > Alkaloids > Alkaloids derived by amination reactions > Acetate derived alkaloids

Cross-references:
- CAS: 60158-81-8
- PubChem: 582729
- KNApSAcK: C00025301
- NIKKAJI: J1.153.591G
